Decrease of Thyroidal iodide leads to Thyroid hormone synthesis, Decreased
Key event relationship 872, AOP-Wiki
Upstream event: Decrease of Thyroidal iodide
Downstream event: Thyroid hormone synthesis, Decreased

Taxa (evidence): human (high), rat (high), African clawed frog
Life stages: During brain development (high)
Sex: Mixed (high)

Part of:
- Inhibition of Na+/I- symporter (NIS) leads to learning and memory impairment (AOP 54)
- Sodium Iodide Symporter (NIS) Inhibition and Subsequent Adverse Neurodevelopmental Outcomes in Mammals (AOP 134)
- Sodium Iodide Symporter (NIS) Inhibition leading to altered amphibian metamorphosis (AOP 176)
- Iodotyrosine deiodinase (IYD) inhibition leading to altered amphibian metamorphosis (AOP 188)

Description:
Thyroid hormones (THs), thyroxine (T4) and triiodothyronine (T3) are synthesized in the thyroid gland in the presence of functional NIS and thyroid peroxidase (TPO) as iodinated thyroglobulin (Tg), and stored in the colloid of thyroid follicles. NIS is a membrane bound glycoprotein whose main physiological function is to transport one iodide ion along with two sodium ions across the basolateral membrane of thyroid follicular cells. Extensive studies on NIS protein have identified 14 different mutations and each one of them is related to Iodine Transport Deficiencies (ITD) (Spitzweg and Morris, 2010). Once inside the follicular cells, the iodide diffuses to the apical membrane, where it is metabolically oxidized through the action of TPO to iodinium (I+), which in turn iodinates tyrosine residues of the Tg proteins in the follicle colloid. Therefore, NIS is essential for the synthesis of thyroid hormones (T3 and T4). TPO is a heme-containing apical membrane protein within the follicular lumen of thyrocytes that acts as the enzymatic catalyst for TH synthesis (Taurog, 2005). Propylthiouracil (PTU) and methimazole (MMI), are thioureylene drugs that are known to inhibit the ability of TPO to: a) activate iodine and transfer it to thyroglobulin (Tg) (Davidson et al., 1978) and, b) couple thyroglobulin (Tg)-bound iodotyrosyls to produce Tg-bound T3 and T4 (Taurog, 2005). PTU and MMI have been found to decrease also the expression of NIS mRNA and consequently iodide accumulation, as shown in FRTL-5 cells (Spitzweg et al. 1999).
Other compounds, such as triclosan, triclocarban, 2,2',4,4'-tetrabromodiphenyl ether (BDE-47), and bisphenol A (BPA) have been reported to decrease thyroid hormone (TH) levels by inducing an inhibition of NIS-mediated iodide uptake and altering the expression of genes involved in TH synthesis in rat thyroid follicular FRTL-5 cells, and on the activity of thyroid peroxidase (TPO), using rat thyroid microsomes (Wu Y et al. 2016).
Perchlorate, thiocyanate, nitrate, and iodide, which are competitive inhibitors of iodide uptake, have been shown to inhibit radioactive iodide uptake by NIS (Tonacchera et al. 2004), consequentially resulting in inhibition of TH synthesis. In particular, perchlorate blocks iodide uptake into the thyroid through NIS inhibition and decreases the production of TH (Steinmaus, 2016a). More recent evidence also suggests that young children, pregnant women, foetuses, and people co-exposed to similarly acting agents may be especially susceptible to perchlorate-induced toxicity (Steinmaus et al., 2016b).
Concern about environmental perchlorate exposure is focused on its inhibition of iodide uptake into the thyroid (MIE). Decreased iodine intake may decrease thyroid hormone production. Perchlorate exposure, therefore, might be particularly detrimental in iodine-deficient individuals. Median urinary iodine levels are used instead and reflect dietary iodine sufficiency across populations (International Council for the Control of Iodine Deficiency Disorders (ICCIDD); available from: www.iccidd.org). According to ICCIDD report Iodine deficiency continues to be an important global public health issue, with an estimated 2.2 million people (38% of the world's population) living in iodine-deficient areas. In 1990, the United Nations World Summit for Children set forth the goal of eliminating iodine deficiency worldwide (UNICEF World Summit for Children. Available from: http://www.unicef.org/wsc/declare.htm; 1990). Considerable progress has been achieved by programmes of universal salt iodisation (USI) in various countries, in line with the recommendations of the World Health Organization (WHO) (WHO, UNICEF, ICCIDD. A guide for programme managers. World Health Organization; Geneva: 2007. Assessment of the iodine deficiency disorders and monitoring their elimination.WHO/NHD/01.1). However, many countries remain iodine deficient (de Benoist et al., 2013; Lazarus and Delange, 2004). In the U.S., data from large population studies have shown that median urinary iodine levels decreased by approximately 50% between the early 1970s and the early 1990s, although the population overall remained iodine sufficient (Hollowell et al., 1998). Subsequent studies have shown that this decrease has stabilised (Caldwell et al., 2005). The WHO still considers iodine deficiency, which leads to hypothyroidism, the single most important preventable cause of brain damage worldwide (WHO/UNICEF/ICCIDD, 2007). The most vulnerable groups are pregnant and lactating women and their developing fetuses and neonates, given the crucial importance of iodine to ensure adequate levels of thyroid hormones for brain maturation. Iodine deficiency in pregnancy is a prevailing problem not only in developing countries, but also in western industrialized nations and other countries classified as free of iodine deficiency, and solution may be found in dietary changes (Moog et al., 2017).

Biological plausibility:
The association between these two KEs is strong, and supported by in vitro, in vivo and epidemiological studies. Blocking iodide uptake into the thyroid follicular cells as a consequence of NIS inhibition or functional impairment, leads to reduced TH synthesis. Compounds that have been shown to inhibit NIS function (e.g., perchlorate, thiocyanate, nitrate, and iodide), has also been proven to decrease TH synthesis by inducing a downregulation of TPO gene expression and/or increase of TSH level, which are both indicative of a reduce TH biosynthesis. TSH receptor controls transcription and posttranslational modification of NIS (Dai et al., 1996). Stimulation of TSH receptor increases T3 and T4 production and secretion (Szkudlinski et al., 2002). NIS gene expression is suppressed by growth factors such as IGF-1 and TGF-β (the latter is induced by the BRAF-V600E oncogene), which prevent NIS to localize in the basolateral membrane (Riesco-Eizaguirre et al., 2009). The BRAF-V600E oncogene is also associated with downregulation TSH receptor (Kleiman et al. 2013). Altogether these studies support the association between NIS inhibition-induced decreased iodide uptake (KE up) and reduced TH synthesis (KE down).

Empirical evidence:
Several in vitro and epidemiological studies have shown that iodide uptake blockade occurring as a consequence of NIS (and TPO) inhibition leads to reduced TH synthesis:
- Spitzweg et al., 1999: In this in vitro study, a 48 hr treatment of FRTL-5 cells with MMI (100 µM), PTU (100 µM), and potassium iodide (40 µM) induced ~ 50% decrease of NIS mRNA steady-state levels. Incubation with MMI and PTU resulted in a 20% and 25% decrease of iodide accumulation, respectively, whereas potassium iodide suppressed iodide accumulation by approximately 50%.
- Wu Y et al., 2016: This in vitro study showed that triclosan, triclocarban, 2,2',4,4'-tetrabromodiphenyl ether (BDE-47), and bisphenol A (BPA) induced a concentration-dependent inhibition of NIS-mediated iodide uptake. Moreover, triclosan or triclocarban did not affect the expression of genes involved in TH synthesis (Slc5a5, TPO, and Tgo) or thyroid transcription factors (Pax8, Foxe1, and Nkx2-1), BDE-47 decreased the level of TPO, while BPA altered the expression of all six genes, as shown in rat thyroid follicular FRTL-5 cells. At the same time, triclosan and triclocarban also inhibited the activity of TPO at 166 and >300 μM, respectively.
- Steinmaus et al., 2016b: In 1,880 pregnant women from San Diego County, California, during 2000–2003, it has been found that the presence of high level of perchlorate, thiocyanate, nitrate, and iodide in water supply induced a decrease of total thyroxine (T4) [regression coefficient (β) = –0.70; 95% CI: –1.06, –0.34], a decrease of free thyroxine (fT4) (β = –0.053; 95% CI: –0.092, –0.013), and an increase of thyroid-stimulating hormone (TSH), all indicators of reduced TH synthesis.
- Horton et al., 2015: in this study TSH levels measured in blood samples of 284 pregnant women at 12 (± 2.8) weeks gestation were found to positively correlate with the levels of urinary concentrations of perchlorate, nitrate and thiocyanate (NIS inhibitors), but perchlorate had the largest weight in the index, indicating the largest contribution to the weighted quantile sum regression. This indicates a perchlorate-dependent alteration of maternal thyroid function, through NIS inhibition.
- Brechner et al., 2000: Median newborn TSH levels in a city where drinking water supply was perchlorate-contaminated (from the Colorado River below Lake Mead) were significantly higher than those in a city totally supplied with non-perchlorate-contaminated drinking water, even after adjusting for factors known or suspected to elevate newborn TSH levels.
- Charatcharoenwitthaya et al. 2014: this cross-sectional epidemiological study conducted in 200 pregnant Thai women with a gestational age of 14 weeks or less, showed that low-level exposure to perchlorate (i.e., 1.9 μg/L of urinary perchlorate) was positively associated with TSH and negatively associated with free T4 using multivariate analyses in first-trimester pregnant women. Low thiocyanate urinary levels (510.5 μg/L) were also positively associated with TSH in a subgroup of pregnant women with low iodine excretion (less than 100 μg/L).
Several other studies have proven that NIS inhibitors lead to a decrease of thyroidal iodide uptake (Jones et al., 1996; Tonacchera et al., 2004; De Groef et al., 2006; Waltz et al., 2010), leading to a reduction of TH synthesis.

Uncertainties and inconsistencies:
Some studies have highlighted contradictory results in relation to response to chemicals. For instance, PTU and MMI have been shown to inhibit the activity of TPO in rats (Davidson et al., 1978), while inducing an increase of cellular TPO activity and TPO mRNA in cultured porcine thyroid follicles (Sugawara et al., 1999). PTU was also found to increase NIS gene expression, and the accumulation of 125I, as shown in in rat thyroid FRTL-5 cells, while MMI had no effect (Sue et al., 2012).
Moreover, despite the well described effects of perchlorate, thiocyanate, nitrate, and iodide on iodide uptake into the thyroid, occupational and clinical dosing studies have not identified clear adverse effects, particularly in the case of perchlorate (Tarone et al. 2010). For instance, a longitudinal epidemiologic Chilean study found that there were no increases of thyroglobulin (Tg) or thyrotropin (TSH) levels, and no decreases of free T4 levels among either women during early pregnancy, late pregnancy, or the neonates at birth related to perchlorate in drinking water, suggesting that perchlorate in drinking water at 114 microg/L did not cause changes in neonatal thyroid function or fetal growth retardation (Téllez Téllez et al., 2005). Similarly, no associations between urine perchlorate concentrations and serum TSH or free T4 were found in individual euthyroid or hypothyroid/hypothyroxinemic cohorts of 261 hypothyroid/hypothyroxinemic and 526 euthyroid women from Turin and 374 hypothyroid/hypothyroxinemic and 480 euthyroid women from Cardiff (Pearce et al., 2010), suggesting that log perchlorate may not be a predictor of serum free T4 or TSH. However, it should be considered that these studies may be limited by short study durations, and the inclusion of mostly healthy adults (Steinmaus, 2016b).
Charnley's (2008) review examines several studies pointing out a number of inconsistent conclusions regarding link between TH serum levels, urinary iodine concentrations, and environmental perchlorate exposure (Charnley et al. 2008). For instance, no correlations were found between TH serum levels and urinary iodine concentrations among women exposed to perchlorate participating in the 2000-2001 National Health and Nutrition Examination Survey (NHANES). Available evidence does not support a causal relationship between changes in TH levels and current environmental levels of perchlorate exposure, but does support the conclusion that the US EPA's reference dose (RfD) for perchlorate is conservatively health-protective. However, potential perchlorate risks are unlikely to be distinguishable from the ubiquitous background of naturally occurring substances present at much higher exposures that can affect the thyroid via the same biological mode of action as perchlorate, such as nitrate and thiocyanate. Therefore, risk management approaches that account for both aggregate and cumulative exposures and that consider the larger public health context in which exposures are occurring are desirable.
In a cross-sectional analysis, McMullen et al. (2017) evaluated the exposure to perchlorate, thiocyanate, and nitrate in 3151 participants aged 12 to 80, to assess whether sensitivity to perchlorate, thiocyanate, and nitrate (NIS inhibitors) could be a factor of age and sex. These results indicate that adolescent boys and girls represent the most vulnerable subpopulations to NIS symporter inhibitors. Therefore, discrepancies in results described in epidemiological studies may be due to difference in age of study participants.
Apart from age, relative source contribution of perchlorate exposure plays an important role in determining a significant reduction of serum TH levels. For instance, Lumen and George (2017) showed that there was no significant difference in geometric mean estimates of free T4 when perchlorate exposure from food only was compared to no perchlorate exposure in pregnant women. The reduction in maternal free T4 levels reached statistical significance when an added contribution from drinking water was assumed in addition to the 90th percentile of food intake for pregnant women. In particular, a daily intake of 0.45- 0.50μg/kg/day of perchlorate was necessary to produce results that were significantly different than those obtained from no perchlorate exposure. The authors comment that 'these modelling results can explain why findings from observational studies present inconsistent outcomes regarding the relationship between perchlorate exposure and thyroid hormone levels'."

Quantitative understanding:
In vitro and in vivo studies have specifically reported data supporting quantitative understanding of this KER.
- Gilbert et al., 2011: This in vivo study examined the relationship between graded levels of iodine (ID) in rats and serum thyroid hormones levels, thyroid iodine content, and urinary iodide excretion. The study provided parametric and dose-response information for development of a quantitative model of the thyroid axis. Female Long Evans rats were fed casein-based diets containing varying iodine (I) concentrations for 8 weeks. Diets were created by adding 975, 200, 125, 25, or 0 μg/kg I to the base diet (~25 μg I/kg chow) to produce 5 nominal I levels, ranging from excess (basal+added I, Treatment 1: 1000 μg I/kg chow) to deficient (Treatment 5: 25 μg I/kg chow). Food intake and body weight were monitored throughout and on 2 consecutive days each week over the 8-week exposure period, animals were placed in metabolism cages to capture urine. Food, water intake, and body weight gain did not differ among treatment groups. Serum T4 was dose-dependently reduced relative to Treatment 1 with significant declines (19 and 48%) at the two lowest I groups, and no significant changes in serum T3 or TSH were detected. Increases in thyroid weight and decreases in thyroidal and urinary iodide content were observed as a function of decreasing ID in the diet. Data were compared with predictions from a published biologically based dose-response (BBDR) model for ID. These results challenged existing models and provide essential information for development of quantitative BBDR models for ID during pregnancy and lactation.
- Spitzweg et al., 1999: this in vitro study showed that inhibition of TH synthesis (induced by TPO specific inhibitors) decreases the expression of NIS. A 48 hr treatment of FRTL-5 cells with the TPO specific inhibitors MMI (100 µM), PTU (100 µM), and potassium iodide (40 µM), induced a ~ 50% decrease of NIS RNA steady-state levels. Incubation with MMI and PTU resulted in a 20% and 25% decrease of iodide accumulation, respectively, whereas potassium iodide suppressed iodide accumulation by approximately 50%.
- Wu F et al., 2012: An in vivo study found that high dose of NIS inhibitor perchlorate (520 mg/kg b.wt.) in Sprague-Dawley rats (28-day old) caused a decrease of Tg (~ 50% lower than control), and TPO (~ 45% lower than control) gene expression, indicative of reduced TH biosynthesis, together with a decrease of free T3 (~ 50% lower than control) and free T4 levels (~ 50% lower than control), and a remarkable increase of TSH levels (125% higher than control) (Wu F et al. 2012).
Additional studies with quantitative data for this KER are also described in Empirical Support for Linkage. However, further studies are needed in order to drive global conclusions about the magnitude of iodide uptake inhibition required to impact TH synthesis.

Taxonomic applicability:
Empirical evidence comes from in vivo studies in rats (Wu F et al., 2012; Davidson et al., 1978), in vitro studies using thyroid follicular rat cells (Spitzweg et al., 1999; Sue et al., 2012) and porcine thyroid follicles (Sugawara et al., 1999), and human epidemiological studies (Steinmaus et al., 2016b; Horton et al., 2015; Brechner et al., 2000)

References:
Brechner RJ, Parkhurst GD, Humble WO, Brown MB, Herman WH. (2000). Ammonium perchlorate contamination of Colorado River drinking water is associated with abnormal thyroid function in newborns in Arizona. J Occup Environ Med. Aug;42(8):777-82.
Caldwell KL, Jones R, Hollowell JG. (2005). Urinary iodine concentration: United States National Health and Nutrition Examination Survey 2001-2002. Thyroid., 15:692–699.
Charnley G. (2008) Perchlorate: overview of risks and regulation. Food Chem Toxicol. 46(7):2307-15 (Review).
Charatcharoenwitthaya N, Ongphiphadhanakul B, Pearce EN, Somprasit C, Chanthasenanont A, He X, Chailurkit L, Braverman LE (2014). The association between perchlorate and thiocyanate exposure and thyroid function in first-trimester pregnant Thai women. J Clin Endocrinol Metab. Jul;99(7):2365-71.
Dai G, Levy O, Carrasco N. (1996). Cloning and characterization of the thyroid iodide transporter. Nature;379:458–460.
Davidson, B., Soodak, M., Neary, J.T., Strout, H.V., and Kieffer, J.D. (1978). The irreversible inactivation of thyroid peroxidase by methylmercaptoimidazole, thiouracil, and propylthiouracil in vitro and its relationship to in vivo findings. Endocrinology 103:871–882.
de Benoist B, Andersson M, Takkouche B, et al. (2003).Prevalence of iodine deficiency worldwide. Lancet, 362:1859–1860.
De Groef B, Decallonne BR, Van der Geyten S, Darras VM, Bouillon R. (2006). Perchlorate versus other environmental sodium/iodide symporter inhibitors: potential thyroid-related health effects. Europ J Endocr. 155:17-25.
Gilbert ME, McLanahan ED, Hedge J, Crofton KM, Fisher JW, Valentín-Blasini L, Blount BC (2011). Marginal iodide deficiency and thyroid function: dose-response analysis for quantitative pharmacokinetic modeling. Toxicology. Apr 28;283(1):41-8.
Hollowell JG, Staehling NW, Hannon WH, et al.(1998). Iodine nutrition in the United States. Trend and public health implications: iodine excretion data from National Health and Nutrition Examination Survey I and III (1971-1974 and 1988-1994). The Journal of Clinical Endocrinology and Metabolism., 83:3401–3408.
Horton MK, Blount BC, Valentin-Blasini L, Wapner R, Whyatt R, Gennings C, Factor-Litvak P. (2015). CO-occurring exposure to perchlorate, nitrate and thiocyanate alters thyroid function in healthy pregnant women. Environ Res. Nov;143(Pt A):1-9.
Jones PA, Pendlington RU, Earl LK, Sharma RK, Barrat MD. (1996). In vitro investigations of the direct effects of complex anions on thyroidal iodide uptake: identification of novel inhibitors. Toxicol. In Vitro. 10: 149-160.
Kleiman DA, Buitrago D, Crowley MJ, Beninato T, Veach AJ, Zanzonico PB, Jin M, Fahey TJ 3rd, Zarnegar R. (2013). Thyroid stimulating hormone increases iodine uptake by thyroid cancer cells during BRAF silencing. J Surg Res. Jun 1;182(1):85-93.
Lazarus JH, Delange F. (2004). Prevalence of iodine deficiency worldwide. Lancet, 363:901-910.
Lumen A, George NI (2017). Evaluation of the risk of perchlorate exposure in a population of late-gestation pregnant women in the United States: Application of probabilistic biologically-based dose response modeling. Toxicol Appl Pharmacol. 2017 May 1;322:9-14.
McMullen J, Ghassabian A, Kohn B, Trasande L (2017). Identifying Subpopulations Vulnerable to the Thyroid-Blocking Effects of Perchlorate and Thiocyanate. J Clin Endocrinol Metab. Jul 1;102(7):2637-2645.
Moog N.K., Entringer S., Heim Ch., Wadhwa PD., Kathmann N., Buss C. (2017). Influence of maternal thyroid hormones during gestation on fetal brain development. Neuroscience, 342: 68–100.
Pearce EN, Lazarus JH, Smyth PP, He X, Dall'amico D, Parkes AB, Burns R, Smith DF, Maina A, Bestwick JP, Jooman M, Leung AM, Braverman LE. (2010). Perchlorate and thiocyanate exposure and thyroid function in first-trimester pregnant women. J Clin Endocrinol Metab. Jul;95(7):3207-15.
Riesco-Eizaguirre G, Rodríguez I, De la Vieja A, Costamagna E, Carrasco N, Nistal M, Santisteban P. (2009). The BRAFV600E oncogene induces transforming growth factor beta secretion leading to sodium iodide symporter repression and increased malignancy in thyroid cancer. Cancer Res. Nov 1;69(21):8317-25.
Spitzweg C, Morris JC. (2010). Genetics and phenomics of hypothyroidism and goiter due to NIS mutations. Mol Cell Endocrinol. 322: 56-63.
Spitzweg C, Joba W, Morris JC, Heufelder AE. (1999). Regulation of sodium iodide symporter gene expression in FRTL-5 rat thyroid cells. Thyroid. Aug;9(8):821-30.
Steinmaus CM. (2016a). Perchlorate in Water Supplies: Sources, Exposures, and Health Effects. Curr Environ Health Rep. Jun;3(2):136-43.
Steinmaus C, Pearl M, Kharrazi M, Blount BC, Miller MD, Pearce EN, Valentin-Blasini L, DeLorenze G, Hoofnagle AN, Liaw J. (2016b). Thyroid Hormones and Moderate Exposure to Perchlorate during Pregnancy in Women in Southern California. Environ Health Perspect. Jun;124(6):861-7.
Sue M, Akama T, Kawashima A, Nakamura H, Hara T, Tanigawa K, Wu H, Yoshihara A, Ishido Y, Hiroi N, Yoshino G, Kohn LD, Ishii N, Suzuki K.(2012). Propylthiouracil increases sodium/iodide symporter gene expression and iodide uptake in rat thyroid cells in the absence of TSH. Thyroid. 2012 Aug;22(8):844-52.
Sugawara M, Sugawara Y, Wen K. (1999). Methimazole and propylthiouracil increase cellular thyroid peroxidase activity and thyroid peroxidase mRNA in cultured porcine thyroid follicles. Thyroid. May;9(5):513-8.
Szkudlinski MW, Fremont V, Ronin C, Weintraub BD. (2002). Thyroid-stimulating hormone and thyroid-stimulating hormone receptor structure-function relationships. Physiological Reviews. 82 (2): 473–502.
Tarone RE, Lipworth L, McLaughlin JK. (2010). The epidemiology of environmental perchlorate exposure and thyroid function: a comprehensive review. J Occup Environ Med. Jun;52(6):653-60.
Taurog A. 2005. Hormone synthesis. In: Werner and Ingbar’s The Thyroid: A Fundamental and Clinical Text (Braverman LE, Utiger RD, eds). Philadelphia:Lippincott, Williams and Wilkins, 47–81.
Téllez Téllez R, Michaud Chacón P, Reyes Abarca C, Blount BC, Van Landingham CB, Crump KS, Gibbs JP. (2005). Long-term environmental exposure to perchlorate through drinking water and thyroid function during pregnancy and the neonatal period. Thyroid, Sep;15(9):963-75.
Tonacchera M, Pinchera A, Dimida A, Ferrarini E, Agretti P, Vitti P, Santini F, Crump K, Gibbs J. (2004). Relative potencies and additivity of perchlorate, thiocyanate, nitrate, and iodide on the inhibition of radioactive iodide uptake by the human sodium iodide symporter. Thyroid, Dec;14(12):1012-9.
Waltz F, Pillette L, Ambroise Y. (2010). A nonradioactive iodide uptake assay for sodium iodide symporter function. Anal Biochem. 396:91-95.
Wu F, Zhou X, Zhang R, Pan M, Peng KL. (2012). The effects of ammonium perchlorate on thyroid homeostasis and thyroid-specific gene expression in rat. Environ Toxicol. Aug;27(8):445-52.
Wu Y, Beland FA1, Fang JL. (2016). Effect of triclosan, triclocarban, 2,2',4,4'-tetrabromodiphenyl ether, and bisphenol A on the iodide uptake, thyroid peroxidase activity, and expression of genes involved in thyroid hormone synthesis. Toxicol In Vitro. Apr;32:310-9.